sodium borohydride
Bos taurus, Comparative Toxicogenomics Database, MeSH C025364

Interactions in context:
- sodium borohydride inhibits the reaction [Acrolein results in increased metabolism of ALB protein] (PMID 23220588)
- sodium borohydride inhibits the reaction [chloroacetaldehyde results in increased metabolism of ALB protein] (PMID 23220588)
